Visamminol
KEGG compound C17838

Properties
Formula: C15H16O5
Exact mass: 276.0998
Mol weight: 276.28

Cross-references
CAS: 492-52-4
PubChem: 163311844
